hsa-miR-625-5p
Homo sapiens, miRTarBase

Content: experimentally tested microRNA to target interactions; genes are those of the organism named

Repressed targets with strong evidence (10):
- FHIT (fragile histidine triad diadenosine triphosphatase): Luciferase reporter assay (site AGGCAGAUUUGAGGUUUCCCCCU); PMID 21711110
- IGF1R (insulin like growth factor 1 receptor): PAR-CLIP, luciferasereporterassay, westernblotting, qrt-pcr (site CUUUUUAUAAAUACAUCCCCCAU); PMID 32847606
- SCAI (suppressor of cancer cell invasion): qRT-PCR, Western blot; PMID 26314959
- AKT2 (AKT serine/threonine kinase 2): Luciferase reporter assay (site GCUGGGUGGUUUUUUCCCCCU); PMID 33768461
- ILK (integrin linked kinase): Immunoblot, Immunohistochemistry, Luciferase reporter assay, qRT-PCR; PMID 22677169
- HMGA1 (high mobility group AT-hook 1): Luciferase reporter assay; PMID 26806308
- NTRK3 (neurotrophic receptor tyrosine kinase 3): Luciferase reporter assay (site GGUUGCCCCUUCUUCCCUCCAAUCAUCACUGUGC, GGUUGCCCCUUCUUCCCUCCAGUCAUCACUGUGC ); PMID 19370765
- IGF2BP1 (insulin like growth factor 2 mRNA binding protein 1): Luciferase reporter assay (site UUCCCCC); PMID 24632613
- SOX2 (SRY-box transcription factor 2): Luciferase reporter assay, qRT-PCR, Western blot (site UAAUACUGCCUGGUAAUGAUGA); PMID 24508466
- TRIM66 (tripartite motif containing 66): Luciferase reporter assay, Western blotting, Immunoprecipitaion (IP), qRT-PCR, Flow cytometry (site UGGCAGUCCCUGCCAUCCCCCAC); PMID 35733786

Weak evidence from CLASH, PMID 23622248 (12):
CERS2, SPATC1L, ADAR, ASH1L, SP1, IL12RB2, PRR13, AHR, SERBP1, NPM1, PLEKHJ1, H2BC4

Weak evidence from HITS-CLIP, PMID 19536157 (2):
TAOK1 BEST3

Weak evidence from HITS-CLIP, PMID 23313552 (4):
- PRSS22 (serine protease 22)
- MINK1 (misshapen like kinase 1)
- TBXA2R (thromboxane A2 receptor)
- CHST6 (carbohydrate sulfotransferase 6)

Weak evidence from HITS-CLIP, PMID 23824327 (8):
- CCDC117 (coiled-coil domain containing 117)
- CCNF (cyclin F)
- CD40LG (CD40 ligand)
- CLPB (ClpB family mitochondrial disaggregase)
- FNBP1 (formin binding protein 1)
- HOXB5 (homeobox B5)
- P3H2 (prolyl 3-hydroxylase 2)
- RSRC1 (arginine and serine rich coiled-coil 1)

Weak evidence from HITS-CLIP, PMID 24906430 (1):
DNAJC15

Weak evidence from HITS-CLIP, PMID 27418678 (1):
TENT4B

Weak evidence from HITS-CLIP, PMID 28735896 (1):
ETV3

Weak evidence from PAR-CLIP, PMID 20371350 (13):
CDADC1, COL1A2, DNAJC24, HNRNPAB, IQSEC3, JUND, LPCAT3, MARVELD1, PRELP, RAP1GAP2, RPP25, SESN3, VPS37D

Weak evidence from PAR-CLIP, PMID 21572407 (1):
- ORMDL3 (ORMDL sphingolipid biosynthesis regulator 3)

Weak evidence from PAR-CLIP, PMID 22012620 (2):
AR HOXA13

Weak evidence from PAR-CLIP, PMID 22100165 (3):
HOXD9, PSMG1, WNT9B

Weak evidence from PAR-CLIP, PMID 22291592 (2):
PADI1, SLC25A21

Weak evidence from PAR-CLIP, PMID 23446348 (5):
- DIRAS2 (DIRAS family GTPase 2)
- GDI1 (GDP dissociation inhibitor 1)
- GLUL (glutamate-ammonia ligase)
- MAP7D1 (MAP7 domain containing 1)
- TUBB2A (tubulin beta 2A class IIa)

Weak evidence from PAR-CLIP, PMID 23592263 (111):
- GRINA (glutamate ionotropic receptor NMDA type subunit associated protein 1)
- UNK (unk zinc finger)
- AGO2 (argonaute RISC catalytic component 2)
- BDNF-AS (BDNF antisense RNA)
- SDK1 (sidekick cell adhesion molecule 1)
- PIN1 (peptidylprolyl cis/trans isomerase, NIMA-interacting 1)
- POLD3 (DNA polymerase delta 3, accessory subunit)
- KIAA2013 (KIAA2013)
- POTEM (POTE ankyrin domain family member M)
- STMN3 (stathmin 3)
- ZNF34 (zinc finger protein 34)
- RPS6KA4 (ribosomal protein S6 kinase A4)
- ANKRD13B (ankyrin repeat domain 13B)
- KLHL28 (kelch like family member 28)
- STOML3 (stomatin like 3)
- NDOR1 (NADPH dependent diflavin oxidoreductase 1)
- SUMO1 (small ubiquitin like modifier 1)
- SLC4A2 (solute carrier family 4 member 2)
- DYRK2 (dual specificity tyrosine phosphorylation regulated kinase 2)
- LYN (LYN proto-oncogene, Src family tyrosine kinase)
- TBL1XR1 (TBL1X/Y related 1)
- DLGAP3 (DLG associated protein 3)
- TAGLN2 (transgelin 2)
- PPIF (peptidylprolyl isomerase F)
- PLEKHA3 (pleckstrin homology domain containing A3)
- ALPK3 (alpha kinase 3)
- CAVIN1 (caveolae associated protein 1)
- ZNF426 (zinc finger protein 426)
- LASP1 (LIM and SH3 protein 1)
- ZNF444 (zinc finger protein 444)
- METTL6 (methyltransferase 6, tRNA N3-cytidine)
- SPNS1 (SPNS lysolipid transporter 1, lysophospholipid)
- UBE2V1 (ubiquitin conjugating enzyme E2 V1)
- CITED4 (Cbp/p300 interacting transactivator with ED-rich tail 4)
- NXPH3 (neurexophilin 3)
- MYL12A (myosin light chain 12A)
- MTHFR (methylenetetrahydrofolate reductase)
- BAZ2A (bromodomain adjacent to zinc finger domain 2A)
- NKAPD1 (NKAP domain containing 1)
- WDTC1 (WD and tetratricopeptide repeats 1)
- PGPEP1 (pyroglutamyl-peptidase I)
- CCL11 (C-C motif chemokine ligand 11)
- SLC47A1 (solute carrier family 47 member 1)
- ZDHHC6 (zDHHC palmitoyltransferase 6)
- FN3K (fructosamine 3 kinase)
- STK38 (serine/threonine kinase 38)
- BRPF1 (bromodomain and PHD finger containing 1)
- DDA1 (DET1 and DDB1 associated 1)
- SF3B3 (splicing factor 3b subunit 3)
- RICTOR (RPTOR independent companion of MTOR complex 2)
- RAB15 (RAB15, member RAS oncogene family)
- DDX6 (DEAD-box helicase 6)
- PEDS1-UBE2V1 (PEDS1-UBE2V1 readthrough)
- THSD4 (thrombospondin type 1 domain containing 4)
- ADO (2-aminoethanethiol dioxygenase)
- ARIH1 (ariadne RBR E3 ubiquitin protein ligase 1)
- RGP1 (RGP1 partner of RAB6A GEF complex)
- PRRC2B (proline rich coiled-coil 2B)
- EFNA3 (ephrin A3)
- PABPN1 (poly(A) binding protein nuclear 1)
- PEDS1 (plasmanylethanolamine desaturase 1)
- ITM2C (integral membrane protein 2C)
- C20orf96 (chromosome 20 open reading frame 96)
- MEN1 (menin 1)
- HIVEP3 (HIVEP zinc finger 3)
- TNPO2 (transportin 2)
- PTPRF (protein tyrosine phosphatase receptor type F)
- GATAD2A (GATA zinc finger domain containing 2A)
- CACNB1 (calcium voltage-gated channel auxiliary subunit beta 1)
- MTHFD2 (methylenetetrahydrofolate dehydrogenase (NADP+ dependent) 2, methenyltetrahydrofolate cyclohydrolase)
- PDGFB (platelet derived growth factor subunit B)
- NAA50 (N-alpha-acetyltransferase 50, NatE catalytic subunit)
- CALML3 (calmodulin like 3)
- CLIP2 (CAP-Gly domain containing linker protein 2)
- LRRC58 (leucine rich repeat containing 58)
- HDLBP (high density lipoprotein binding protein)
- VSIR (V-set immunoregulatory receptor)
- SUV39H1 (SUV39H1 histone lysine methyltransferase)
- PIEZO1 (piezo type mechanosensitive ion channel component 1 (Er blood group))
- PSMD3 (proteasome 26S subunit, non-ATPase 3)
- DUSP9 (dual specificity phosphatase 9)
- SNX19 (sorting nexin 19)
- SIX3 (SIX homeobox 3)
- CAMK2A (calcium/calmodulin dependent protein kinase II alpha)
- AMER1 (APC membrane recruitment protein 1)
- MEX3A (mex-3 RNA binding family member A)
- HACD2 (3-hydroxyacyl-CoA dehydratase 2)
- B3GALNT2 (beta-1,3-N-acetylgalactosaminyltransferase 2)
- BCL2L2-PABPN1 (BCL2L2-PABPN1 readthrough)
- PKM (pyruvate kinase M1/2)
- SLC35H1 (solute carrier family 35 member H1)
- PKNOX2 (PBX/knotted 1 homeobox 2)
- FOSL1 (FOS like 1, AP-1 transcription factor subunit)
- SHMT2 (serine hydroxymethyltransferase 2)
- GNAI2 (G protein subunit alpha i2)
- SPATA6 (spermatogenesis associated 6)
- RTBDN (retbindin)
- SPSB1 (splA/ryanodine receptor domain and SOCS box containing 1)
- CALR (calreticulin)
- SPRY4 (sprouty RTK signaling antagonist 4)
- ANK1 (ankyrin 1)
- POTEG (POTE ankyrin domain family member G)
- PRP4K (pre-mRNA processing factor kinase PRP4K)
- KMT2D (lysine methyltransferase 2D)
- RREB1 (ras responsive element binding protein 1)
- GRWD1 (glutamate rich WD repeat containing 1)
- MPLKIP (M-phase specific PLK1 interacting protein)
- BBC3 (BCL2 binding component 3)
- C19orf47 (chromosome 19 open reading frame 47)
- ABCC6 (ATP binding cassette subfamily C member 6)
- CRTC2 (CREB regulated transcription coactivator 2)

Weak evidence from PAR-CLIP, PMID 24398324 (4):
NRBP1, PHLDA3, RAB11FIP4, RBPJL

Weak evidence from PAR-CLIP, PMID 26701625 (42):
- ANKRD52 (ankyrin repeat domain 52)
- AP2M1 (adaptor related protein complex 2 subunit mu 1)
- ARHGDIA (Rho GDP dissociation inhibitor alpha)
- ARPP19 (cAMP regulated phosphoprotein 19)
- ATPAF1 (ATP synthase mitochondrial F1 complex assembly factor 1)
- C1D (C1D nuclear receptor corepressor)
- CASTOR2 (cytosolic arginine sensor for mTORC1 subunit 2)
- CCND1 (cyclin D1)
- CHAC1 (ChaC glutathione specific gamma-glutamylcyclotransferase 1)
- CPSF7 (cleavage and polyadenylation specific factor 7)
- E2F4 (E2F transcription factor 4)
- FBRS (fibrosin)
- FBXL19 (F-box and leucine rich repeat protein 19)
- FKBP8 (FKBP prolyl isomerase 8)
- FOXJ2 (forkhead box J2)
- GPR61 (G protein-coupled receptor 61)
- KCNH2 (potassium voltage-gated channel subfamily H member 2)
- MRPL44 (mitochondrial ribosomal protein L44)
- MSN (moesin)
- MYH14 (myosin heavy chain 14)
- NFIX (nuclear factor I X)
- NGFR (nerve growth factor receptor)
- ONECUT3 (one cut homeobox 3)
- PLEKHM1 (pleckstrin homology and RUN domain containing M1)
- PSAP (prosaposin)
- PTPA (protein phosphatase 2 phosphatase activator)
- R3HDM4 (R3H domain containing 4)
- SENP2 (SUMO specific peptidase 2)
- SFN (stratifin)
- SLC7A5 (solute carrier family 7 member 5)
- SMC1A (structural maintenance of chromosomes 1A)
- STK4 (serine/threonine kinase 4)
- SUSD6 (sushi domain containing 6)
- SZRD1 (SUZ RNA binding domain containing 1)
- TMEM54 (transmembrane protein 54)
- TMEM86B (transmembrane protein 86B)
- UBE2Z (ubiquitin conjugating enzyme E2 Z)
- UBL5 (ubiquitin like 5)
- UBTF (upstream binding transcription factor)
- USP12 (ubiquitin specific peptidase 12)
- ZBTB46 (zinc finger and BTB domain containing 46)
- ZFP36 (ZFP36 zinc finger CCCH-type)

Weak evidence from PAR-CLIP, PMID 27292025 (7):
- CALM1 (calmodulin 1)
- EIF4H (eukaryotic translation initiation factor 4H)
- FOXA1 (forkhead box A1)
- MDM4 (MDM4 regulator of p53)
- PHB2 (prohibitin 2)
- TLN1 (talin 1)
- TMEM184B (transmembrane protein 184B)
